Automatic matches of the figure's words to Homo sapiens gene names (unchecked): PDGFA, HIF1A, EP300, TGFA, PDGFC, EPO, VEGFB, VEGFC, ARNT, PDGFB, VEGFD, SETD2, PDGFD, VEGFA, PGF

Caption: Schematic representation of the hypoxia inducible factor pathway. In normoxia HIFα subunit is hydroxylated by proline hydroxylase (PHD). The hydroxylated (OH) HIFα is recognised by a product of the von Hippel-Lindau tumour suppressor gene (VHL) which tags the HIFα-OH with polyubiquitin for subsequent degradation by the ubiquitin-proteosome pathway. In hypoxia HIFα and HIFβ subunits dimerize, then translocate in the nucleus where subunits interact with hypoxia regulatory elements (HREs), recruiting the transcriptional co-activator p300, activating the full transcription of downstream genes which regulate cell survival, motility, metabolism and angiogenesis.
Paper: CD133: to be or not to be, is this the real question?. Elena Irollo, et al. Am J Transl Res. 2013;5(6):563-581. PMC3786264, F5
Pathway figure: The hypoxia inducible factor pathway
